MNXR156809: Exchange of Guanidinoacetic Acid

Reaction: guanidinoacetate [side 1] = guanidinoacetate [side 2]
Mass and charge balanced. Transport between compartments.
Compounds:
- guanidinoacetate (MNXM730869; chebi:57742), C3H7N3O2, charge 0, SMILES NC(=[NH2+])NCC(=O)[O-]

The same reaction in each source database:
- BiGG EX_gudac_e (Exchange of Guanidinoacetic Acid): Guanidinoacetate [model boundary] = Guanidinoacetate [extracellular]
- BiGG GUDACtex (Guanidinoacetate transport via diffusion extracellular to periplasm): Guanidinoacetate [periplasm] = Guanidinoacetate [extracellular]
- BiGG GUDACtr2 (Transport of Guanidinoacetic Acid): Guanidinoacetate [cytosol] = Guanidinoacetate [extracellular]
- Rhea 73047: guanidinoacetate(in) = guanidinoacetate(out)
- VMH GUDACtr2: guanidinoacetic acid [extracellular] => guanidinoacetic acid [cytosol]
